med7 regulon
Schizosaccharomyces pombe, Gene Ontology annotations (PomBase)

Regulator gene: SPBC14F5.08, mediator complex subunit Med7

Activated targets (1):
- mcs6 (SPBC19F8.07), transcription factor TFIIH associated cyclin-dependent protein kinase Mcs6: target of transcription coactivator activity, direct assay, during or as part of positive regulation of transcription initiation by RNA polymerase II, PMID 10625684
